3,5-Dichlorocatechol (cpd01878) in ModelSEED biochemistry

formula C6H4Cl2O2, charge 0, mass 178.0; SMILES Oc1cc(Cl)cc(Cl)c1O; InChIKey XSXYVLIPQMXCBV-UHFFFAOYSA-N

Synonyms: 1,2-dihydroxy-4,6-dichlorobenzene; 3,5-dichloro-1,2-benzenediol; 3,5-dichloro-1,2-dihydroxybenzene; 3,5-dichlorobenzene-1,2-diol; 3,5-dichloropyrocatechol

KEGG C02933; MetaCyc 35-DICHLOROCATECHOL; ChEBI 15788

Formed in:
- NADPH + O2 + H+ + 2,4-Dichlorophenol => H2O + NADP + 3,5-Dichlorocatechol (rxn02807, EC 1.14.13.20)
Consumed in:
- O2 + 3,5-Dichlorocatechol => 2 H+ + 2,4-Dichloro-cis,cis-muconate (rxn03707, EC 1.13.11.-)
- NADH + H+ + 3,5-Dichlorocatechol => NAD + 1,3-dichlorobenzene dihydrodiol (rxn25894)